Steigviridae putative HKD family nuclease
KEGG ortholog K27578
